EC 4.3.2.9: gamma-glutamylcyclotransferase (BRENDA) (part 1 of 2)
BRENDA pathways: glutathione metabolism
KEGG pathways: Glutathione metabolism
MetaCyc pathways: 5-oxo-L-proline metabolism; gamma-glutamyl cycle

Protein in Homo sapiens: studied in [Orlowski 1969, Board 1978, York 1984, Orlowski 1971, Szweczuk 1975, York 1989, Korotkina 2002, Gromov 2010, Shen 2016, Kageyama 2015, Yoshiya 2013]; recombinant [Schilling 2004]; patients with gastrointestinal fistula during and after enteral feeding [Ren 2006]; GGCT (O75223) [Oakley 2008, Azumi 2009, Dong 2016, Yoshiya 2017]; GGACT (Q9BVM4) [Oakley 2010]
Reaction and mechanism in Homo sapiens: alpha-(gamma-L-glutamyl)-L-amino acid = alpha-L-amino acid + 5-oxo-L-proline (mechanism) [York 1989]
Natural substrates and products in Homo sapiens: gamma-L-glutamyl-L-amino acid -> 5-oxoproline + L-amino acid (enzyme of L-glutamyl-cycle) [York 1984]; N-terminal pyroglutamate formation is a posttranslational event in the processing of bioactive neuropeptides such as thyrotropin-releasing hormone and neurotensin during their maturation in the secretory pathway. The enzyme also catalyzes N-terminal glutamate cyclization [Schilling 2004]; (gamma-L-glutamyl)-L-amino acid -> 5-oxoproline + L-amino acid [Oakley 2010, Azumi 2009, Kageyama 2015]
Substrates and products in Homo sapiens: 5-L-glutamyl-5-L-glutamyl-4-nitroanilide -> 5-oxoproline + 5-L-glutamyl-4-nitroanilide [Orlowski 1969]; 5-L-glutamyl-glycine -> 5-oxoproline + glycine [Orlowski 1969, Orlowski 1971]; 5-L-glutamyl-L-5-L-glutamyl-L-4-nitroanilide -> 5-L-oxoproline + 5-L-glutamyl-L-p-nitroanilide (best substrate) [Orlowski 1969, Orlowski 1971]; 5-L-glutamyl-L-alanine -> 5-L-oxoproline + L-alanine [Orlowski 1969, Board 1978, York 1984, Orlowski 1971, York 1989]; 5-L-glutamyl-L-alpha-aminobutyrate -> 5-L-oxoproline + L-alpha-aminobutyrate [Orlowski 1969, Orlowski 1971, Szweczuk 1975]; 5-L-glutamyl-L-amino acid -> 5-oxoproline + L-amino acid (no activity with LD-, DD- and DL-isomers of 5-L-glutamyl-5-L-glutamyl-4-nitroanilide; product: i.e. 2-pyrrolidone-5-carboxylic acid) [Orlowski 1969]; 5-L-glutamyl-L-amino acid -> 5-oxoproline + L-amino acid (no activity with: glutathione, i.e. gamma-L-glutamyl-L-cysteinylglycine; product: i.e. 2-pyrrolidone-5-carboxylic acid) [Orlowski 1969]; 5-L-glutamyl-L-amino acid -> 5-oxoproline + L-amino acid (no activity with: 5-glutamyl-4-nitroanilide; product: i.e. 2-pyrrolidone-5-carboxylic acid) [Orlowski 1969]; 5-L-glutamyl-L-glutamine -> 5-oxoproline + L-glutamine [Orlowski 1969, Orlowski 1971]; 5-L-glutamyl-S-methyl-L-cysteine -> 5-oxoproline + S-methyl-L-cysteine [Orlowski 1969, Orlowski 1971]; 5-L-glutamyl-L-amino acid -> 5-oxoproline + L-amino acid (no activity with L-glutamine) [Orlowski 1971, Szweczuk 1975]; 5-L-glutamyl-L-amino acid -> 5-oxoproline + L-amino acid (no activity with L-glutamyl-beta-alanine, L-glutamyl-3-aminoisobutyrate) [Orlowski 1971]; 5-L-glutamyl-L-leucine -> 5-oxoproline + L-leucine [Orlowski 1971]; 5-L-glutamyl-L-phenylalanine -> 5-oxoproline + L-phenylalanine (poor substrate) [Orlowski 1971, Szweczuk 1975]; 5-glutamyl-glutathione -> 5-oxoproline + glutathione [Szweczuk 1975]; 5-L-glutamyl-1-naphthylamide -> 5-oxoproline + naphthylamine (best substrate) [Szweczuk 1975]; 5-L-glutamyl-L-amino acid -> 5-oxoproline + L-amino acid (stereospecific) [Szweczuk 1975]; 5-L-glutamyl-L-amino acid -> 5-oxoproline + L-amino acid (highly specific for 5-L-glutamyl peptides) [Szweczuk 1975]; 5-L-glutamyl-L-amino acid -> 5-oxoproline + L-amino acid (preferred substrates: 5-L-glutamyl-5-L-glutamyl-amino acids) [Szweczuk 1975]; 5-L-glutamyl-L-amino acid -> 5-oxoproline + L-amino acid (product: i.e. 2-pyrrolidone-5-carboxylic acid) [York 1989]; Gln1-containing peptide -> pyroglutamyl peptide [Schilling 2004]
Substrates and products in Homo sapiens: gamma-glutamyl-L-alanine -> 5-oxoproline + alanine [Oakley 2008]; L-gamma-glutamyl-L-epsilon-lysine -> 5-oxoproline + L-lysine [Oakley 2010]; (gamma-L-glutamyl)-L-serine -> 5-oxoproline + L-serine [Yoshiya 2013]; 5-L-glutamyl-L-alanine -> 5-oxoproline + L-alanine (low activity compared to glutathione) [Yoshiya 2013]; D-gamma-glutamyl-O-[[(4-methyl-2-oxo-2H-1-benzopyran-7-yl)oxy]carbonyl]-L-serine -> 5-oxoproline + O-[[(4-methyl-2-oxo-2H-1-benzopyran-7-yl)oxy]carbonyl]-L-serine [Yoshiya 2013]; no activity with L-Glu-4-nitroanilide [Yoshiya 2013]; gamma-L-Glu-epsilon-N-benzyloxycarbonyl-L-Lys -> epsilon-N-benzyloxycarbonyl-L-Lys + 5-oxo-L-proline [Yoshiya 2017]; L-gamma-glutamyl-O-[(4-methylumbelliferyl)carbonyl]-L-serine -> (2S)-2-amino-3-([[(4-methyl-2-oxo-2H-1-benzopyran-7-yl)oxy]carbonyl]oxy)propanoic acid + 5-oxo-L-proline (fluorogenic probe) [Yoshiya 2017]; N5-((S)-1-carboxy-3-(ethyl(((3-oxo-3H-phenoxazin-7-yl)oxy)carbonyl)amino)propyl)-L-glutamine -> (2S)-2-amino-4-(ethyl[[(3-oxo-3H-phenoxazin-7-yl)oxy]carbonyl]amino)butanoic acid + 5-oxo-L-proline (fluorogenic probe) [Yoshiya 2017]
Inhibitors (-) in Homo sapiens: beta-aminoglutaryl-L-alanine [York 1989]; D-beta-aminoglutaryl-L-alanine [York 1989]; benzimidazole [Schilling 2004]; glutaryl-L-Ala (54% inhibition) [Yoshiya 2017]; N2-(4-carboxybutanoyl)-N6-(7-nitro-2,1,3-benzoxadiazol-4-yl)-L-lysine (53% inhibition) [Yoshiya 2017]
Ki in Homo sapiens: 0.3 mM for D-beta-aminoglutaryl-L-alanine [York 1989]
KM in Homo sapiens: 0.4 mM for 5-L-Glutamyl-5-L-glutamyl-4-nitroanilide [Orlowski 1969]; 2.2 mM for 5-L-Glutamyl-L-alanine [Board 1978]; 2 mM for 5-L-Glutamyl-L-alanine [York 1984]; kinetics [York 1989]; 4.48 mM for 5-L-Glutamyl-L-alanine [York 1989]; Km-values for Gln-containing peptides [Schilling 2004]; 2 mM for gamma-glutamyl-L-alanine (recombinant wild type enzyme) [Oakley 2008]; 5.6 mM for gamma-glutamyl-L-alanine (mutant enzyme Y105F) [Oakley 2008]; 5.8 mM for gamma-glutamyl-L-alanine (mutant enzyme Y125F) [Oakley 2008]; 8 mM for gamma-glutamyl-L-alanine (mutant enzyme G23A) [Oakley 2008]; 0.28 mM for gamma-L-Glu-epsilon-N-benzyloxycarbonyl-L-Lys (pH 6.5, temperature not specified in the publication) [Yoshiya 2017]; 0.32 mM for gamma-L-Glu-epsilon-N-benzyloxycarbonyl-L-Lys (pH 8.0, temperature not specified in the publication) [Yoshiya 2017]; 0.38 mM for L-gamma-glutamyl-O-[(4-methylumbelliferyl)carbonyl]-L-serine (pH 6.5, temperature not specified in the publication) [Yoshiya 2017]; 0.56 mM for N5-((S)-1-carboxy-3-(ethyl(((3-oxo-3H-phenoxazin-7-yl)oxy)carbonyl)amino)propyl)-L-glutamine (pH 8.0, temperature not specified in the publication) [Yoshiya 2017]
kcat in Homo sapiens: 0.08 s-1 for gamma-glutamyl-L-alanine (mutant enzyme Y105F) [Oakley 2008]; 6.6 s-1 for gamma-glutamyl-L-alanine (mutant enzyme G23A) [Oakley 2008]; 14.7 s-1 for gamma-glutamyl-L-alanine (mutant enzyme Y125F) [Oakley 2008]; 18.3 s-1 for gamma-glutamyl-L-alanine (recombinant wild type enzyme) [Oakley 2008]
Specific activity in Homo sapiens: 100 µmol/min/mg [Orlowski 1969]; 33.8 µmol/min/mg [Board 1978]; 0.06 µmol/min/mg (activity in normal lung) [Korotkina 2002]; 0.24 µmol/min/mg (activity in bronchoalveo carcinoma) [Korotkina 2002]; 0.36 µmol/min/mg (activity in squamous cell carcinoma) [Korotkina 2002]; 0.77 µmol/min/mg (activity in adenocarcinoma) [Korotkina 2002]; 0.0503 µmol/min/mg (recombinant enzyme) [Oakley 2008]; 2.7 µmol/min/mg (L-gamma-glutamyl-L-epsilon-lysine) [Oakley 2010]
Function in Homo sapiens: malfunction (enzyme knockdown inhibits glioma cell T98G and U251 proliferation and colony formation) [Shen 2016]; physiological function (enzyme overexpression promotes the expression of Notch receptors and activates Akt signaling in glioma cells) [Shen 2016]
Expression in Homo sapiens: up-regulated (the enzyme expression is upregulated in cancer cells (58% in cervical, 38% in lung, 72% in colon, and 46% in breast cancer)) [Gromov 2010]; up-regulated (enzyme expression is up-regulated in human glioma tissues and cell lines) [Shen 2016]; up-regulated (the enzyme expression is increased in cancer tissue compared to normal tissue) [Kageyama 2015]
Localisation in Homo sapiens: cytoplasm [Orlowski 1969, Board 1978, York 1984, Orlowski 1971, Szweczuk 1975, Azumi 2009]; extracellular [Gromov 2010]
Source tissue in Homo sapiens: brain [Orlowski 1969, Oakley 2008, Azumi 2009]; erythrocyte [Board 1978, York 1984, Szweczuk 1975, York 1989, Oakley 2008]; intestine [Orlowski 1971]; lung [Orlowski 1971, Korotkina 2002, Oakley 2008, Azumi 2009]; skin [Orlowski 1971, Oakley 2008]; brain (high activity) [Szweczuk 1975]; kidney [Szweczuk 1975, Oakley 2008, Azumi 2009]; tissue distribution [Szweczuk 1975]; adenocarcinoma cell [Korotkina 2002]; lung cancer cell [Korotkina 2002, Azumi 2009, Gromov 2010]; squamous cell carcinoma cell [Korotkina 2002]; bladder (high concentration of GGCT transcripts) [Oakley 2008]; blood [Oakley 2008]; bone marrow [Oakley 2008]; breast cancer cell [Oakley 2008, Azumi 2009, Gromov 2010, Kageyama 2015]; colon [Oakley 2008, Azumi 2009]; colonic cancer cell [Oakley 2008, Gromov 2010]; esophagus [Oakley 2008]; heart [Oakley 2008, Azumi 2009]; liver [Oakley 2008, Azumi 2009]; mammary gland [Oakley 2008, Gromov 2010]; muscle [Oakley 2008]; ovary [Oakley 2008]; pancreas [Oakley 2008]; placenta [Oakley 2008, Azumi 2009]; prostate cancer cell [Oakley 2008]; prostate gland [Oakley 2008]; renal cancer cell [Oakley 2008]; salivary gland (high concentration of GGCT transcripts) [Oakley 2008]; small intestine [Oakley 2008, Azumi 2009]; spleen [Oakley 2008, Azumi 2009]; stomach [Oakley 2008]; testis [Oakley 2008]; tonsil [Oakley 2008]; urinary bladder cancer cell (high concentration of GGCT transcripts) [Oakley 2008]; uterus [Oakley 2008]; A-549 cell [Azumi 2009]; BM-314 cell [Azumi 2009]; Caco-2 cell [Azumi 2009]; CHCY-1 cell [Azumi 2009]; Colo-320 cell [Azumi 2009]; HBL-100 cell [Azumi 2009]; HEK-293 cell [Azumi 2009]; HeLa cell [Azumi 2009]; Hep-G2 cell [Azumi 2009]; KM-12 cell [Azumi 2009]; leukocyte [Azumi 2009]; MCF-7 cell [Azumi 2009]; MDA-MB-453 cell [Azumi 2009]; ovary cancer cell [Azumi 2009]; RAJI cell [Azumi 2009]; rectal cancer cell [Azumi 2009]; skeletal muscle [Azumi 2009]; stomach cancer cell [Azumi 2009]; SW-480 cell [Azumi 2009]; thymus [Azumi 2009]; uterine cancer cell [Azumi 2009]; WiDr cell [Azumi 2009]; adrenal cortex (moderate expression) [Gromov 2010]; alveolus (weak expression) [Gromov 2010]; breast adenocarcinoma cell line [Gromov 2010]; breast luminal epithelial cell (weak expression) [Gromov 2010]; cerebellum (weak expression in granular and molecular layers) [Gromov 2010]; cerebral cortex (weak expression) [Gromov 2010]; cervical cancer cell [Gromov 2010]; colon epithelium (weak expression) [Gromov 2010]; colonic adenocarcinoma cell [Gromov 2010]
Source tissue in Homo sapiens: endometrium (moderate expression) [Gromov 2010]; epithelium (mammary gland epithelium) [Gromov 2010]; esophageal squamous epithelium (weak expression) [Gromov 2010]; hepatocyte (weak expression) [Gromov 2010]; Leydig cell (weak expression) [Gromov 2010]; not detected in bone marrow, eye, Fallopian tube, heart, ovary, pancreas, pituitary gland, skin, spinal cord, thymus, placenta, and prostate gland [Gromov 2010]; myocyte (striated muscle, weak expression) [Gromov 2010]; parathyroid (weak/moderate expression) [Gromov 2010]; rectal epithelium (weak expression) [Gromov 2010]; renal tubule (moderate expression) [Gromov 2010]; serum [Gromov 2010]; small intestine epithelium (weak expression) [Gromov 2010]; spleen (weak expression) [Gromov 2010]; stomach epithelium (weak/moderate expression) [Gromov 2010]; thyroid gland (moderate expression) [Gromov 2010]; tonsil (weak expression) [Gromov 2010]; urethra (weak/moderate expression) [Gromov 2010]; urinary bladder cancer cell [Gromov 2010]; uterine cervix (weak expression) [Gromov 2010]; A-172 cell [Shen 2016]; glioma cell [Shen 2016]; T-98G cell [Shen 2016]; U-251 cell [Shen 2016]; U-87MG cell [Shen 2016]; urothelial carcinoma cell [Kageyama 2015]; NIH-3T3 cell [Yoshiya 2013, Yoshiya 2017]; colorectal cancer cell [Dong 2016]
Variants in Homo sapiens: E98A (inactive mutant enzyme) [Oakley 2008]; E98Q (inactive mutant enzyme) [Oakley 2008]; G23A (kcat/KM for gamma-glutamyl-L-alanine is 8.4fold lower than wild-type value) [Oakley 2008]; Y105F (kcat/KM for gamma-glutamyl-L-alanine is 650fold lower than wild-type value) [Oakley 2008]; Y125F (kcat/KM for gamma-glutamyl-L-alanine is 3.7fold lower than wild-type value) [Oakley 2008]; E82A (mutant, inactive) [Oakley 2010]; E82Q (mutant, inactive) [Oakley 2010]
Subunits in Homo sapiens: x * 21000, recombinant enzyme, SDS-PAGE [Oakley 2008]; x * 20994, calculated from sequence [Oakley 2008]; monomer [Oakley 2010]; homodimer [Azumi 2009]
Molecular weight in Homo sapiens: 25250 Da (gel filtration) [Board 1978]; 20994 Da (x * 20994, calculated from sequence) [Oakley 2008]; 21000 Da (x * 21000, recombinant enzyme, SDS-PAGE) [Oakley 2008]; 17300 Da (recombinant, expressed in Escherichia coli) [Oakley 2010]; 17330 Da (theoretical, human A2LD1) [Oakley 2010]; 18000 Da (determined by gel filtration) [Oakley 2010]
pH optimum in Homo sapiens: 7.8-8.2 [Orlowski 1969]; 9 [Board 1978]; 7.8-8.2 (borate buffer) [Orlowski 1971]; 8 (activity assay) [Oakley 2010]
pH range in Homo sapiens: 6.5-11.5 (approx. half-maximal activity at pH 6.5 and 11.5) [Board 1978]
Temperature optimum in Homo sapiens: 37 °C (activity assay) [Oakley 2010]
Thermal stability in Homo sapiens: 57 °C (purified enzyme, complete loss of activity after 5 min) [Orlowski 1969]
Storage in Homo sapiens: -20°C, stable [Orlowski 1969]; 0°C, at least 1 month [Orlowski 1969, Orlowski 1971]
Crystal structure in Homo sapiens: structure is determined at 1.7 A resolution [Oakley 2008]; the structures of GGACT, GGACT in complex with 5-oxoproline, and the E82Q mutant are solved to a resolution of 1.20, 1.20 and 0.98 A, respectively [Oakley 2010]
Cloning in Homo sapiens: into the vector pGEM-T for sequencing and subsequently into pHUE for expression of the protein in Escherichia coli BL21DE3 cells [Oakley 2010]; into the vector pGEX6P1 for expression in Escherichia coli BL21 cells, into the plasmids pCIneo-FLAG, pCIneo-T7 and pEGFP-C1, into the vector pGEM-T [Azumi 2009]
Purification in Homo sapiens: pH 4.2, ammonium sulfate, heat, Sephadex G-75, carboxymethyl cellulose, DEAE-cellulose [Orlowski 1969]; ammonium sulfate, Sephadex G-75, DEAE-cellulose, hydroxyapatite [Board 1978]; by Ni-agarose chromatography, subsequent removal of all additional N-terminal residues by cleavage with the catalytic domain of mouse ubiquitin specific protease 2 [Oakley 2010]; by affinity chromatography on glutathione-Sepharose 4B beads and subsequently by elution through digestion with PreScission protease [Azumi 2009]
Application in Homo sapiens: medicine (in patients with gastrointestinal fistula, levels of alkaline phosphatase and gamma-glutamylcyclotransferase increase significantly on the third day after beginning of enteral feeding and decrease gradually afterwards. The longer the total parenteral nutrition lasted, the more severe the enteral refeeding syndrome becomes. Early enteral nutrition is useful in preventing it) [Ren 2006]; medicine (enzyme overexpression defines a subgroup of breast tumors with poor clinical outcome. The enzyme is a cancer biomarker and a serological marker) [Gromov 2010]; medicine (gamma-glutamylcyclotransferase is a target molecule for cancer diagnosis and treatment) [Kageyama 2015]; medicine (GGCT silencing significantly suppresses proliferation of colorectal cancer cells and arrests cell cycle at the G0/G1 phase by regulating the expression of p21, p27, and cyclin E. GGCT silencing triggers the apoptosis of colorectal cancer cells by activating caspase-3 and cleaved poly-ADPribose polymerase pathways and downregulating the phosphorylation proline-rich Akt substrate of 40 kDa (PRAS40) expression levels. GGCT silencing combined with 5-fluorouracil treatment further induces the apoptotic rate of colorectal cancer cells) [Dong 2016]
Names used in Homo sapiens: gamma-glutamyltranspeptidase [Korotkina 2002]; C7orf24 [Oakley 2008, Gromov 2010, Yoshiya 2017]; GGCT [Oakley 2008, Azumi 2009, Shen 2016, Kageyama 2015, Yoshiya 2013, Dong 2016, Yoshiya 2017]; A2LD1 [Oakley 2010]; GGACT [Oakley 2010]; {gamma}-glutamylamine cyclotransferase [Oakley 2010]; gamma-glutamyl cyclotransferase [Azumi 2009, Gromov 2010, Yoshiya 2013]; protein C7orf24 [Azumi 2009]; C7orf24 protein [Kageyama 2015, Yoshiya 2013]

Protein in Oryctolagus cuniculus: studied in [Bowser 2013]
Substrates and products in Oryctolagus cuniculus: 2-amino-5-(butan-2-ylamino)-5-oxopentanoic acid -> DL-proline + (S)-butan-2-amine [Bowser 2013]; 2-amino-5-(cyclohexylamino)-5-oxopentanoic acid -> DL-proline + cyclohexylamine [Bowser 2013]; 2-amino-5-(cyclopropylamino)-5-oxopentanoic acid -> DL-proline + cyclopropylamine [Bowser 2013]; 2-amino-5-(tert-butylamino)-5-oxopentanoic acid -> DL-proline + tert-butylamine [Bowser 2013]; 2-amino-5-oxo-5-(propan-2-ylamino)pentanoic acid -> DL-proline + propan-2-amine [Bowser 2013]; 2-amino-5-[(2-methylbutyl)amino]-5-oxopentanoic acid -> DL-proline + (RS)-2-methylbutan-1-amine [Bowser 2013]; 2-amino-5-[(2S)-butan-2-ylamino]-5-oxopentanoic acid -> DL-proline + (S)-butan-2-amine [Bowser 2013]; 2-amino-5-[[(2S)-2-methylbutyl]amino]-5-oxopentanoic acid -> DL-proline + (2S)-2-methylbutan-1-amine [Bowser 2013]; 5-L-glutamyl-(+)-3-aminobutyric acid -> 5-oxoproline + (+)-3-aminbutyric acid [Bowser 2013]; 5-L-glutamyl-(+)-3-aminoisobutyric acid -> 5-oxoproline + (+)-3-aminoisobutyric acid [Bowser 2013]; 5-L-glutamyl-anilide -> 5-oxoproline + aniline [Bowser 2013]; 5-L-glutamyl-benzylamine -> 5-oxoproline + benzylamine [Bowser 2013]; 5-L-glutamyl-beta-alanine -> 5-oxoproline + beta-alanine [Bowser 2013]; 5-L-glutamyl-beta-phenethylamine -> 5-oxoproline + beta-phenethylamine [Bowser 2013]; 5-L-glutamyl-cyclopentylamine -> 5-oxoproline + cyclopentylamine [Bowser 2013]; 5-L-glutamyl-ethylamine -> 5-oxoproline + ethylamine [Bowser 2013]; 5-L-glutamyl-glycine -> 5-oxoproline + glycine (poor substrate) [Bowser 2013]; 5-L-glutamyl-methylamine -> 5-oxoproline + methylamine [Bowser 2013]; 5-L-glutamyl-n-butylamine -> 5-oxoproline + butylamine [Bowser 2013]; 5-L-glutamyl-n-propylamine -> 5-oxoproline + propylamine [Bowser 2013]; 5-L-glutamyl-neohexylamine -> 5-oxoproline + neohexylamine [Bowser 2013]; 5-L-glutamyl-neopentylamine -> 5-oxoproline + neopentylamine [Bowser 2013]; L-2-amino-3-(3-n-butylureido)-propionic acid -> ? [Bowser 2013]; the enzyme does not act on L-glutamine, alpha-(5-L-glutamyl)-L-lysine, 5-L-glutamyl-L-methionine, or 5-L-glutamyl-L-glutamine [Bowser 2013]; Nepsilon-(5-L-glutamyl)-D-lysine -> ? [Bowser 2013]; Nepsilon-(5-L-glutamyl)-L-lysine -> 5-oxoproline + L-lysine [Bowser 2013]; O-(n-butylcarbamyl)-L-serine -> ? [Bowser 2013]; S-(cyclohexylamine)-L-cysteine -> ? [Bowser 2013]; S-(n-butylcarbamyl)-L-cysteine -> ? [Bowser 2013]; S-(n-propylcarbamyl)-L-cysteine -> ? [Bowser 2013]
KM in Oryctolagus cuniculus: 0.012 mM for 2-amino-5-(tert-butylamino)-5-oxopentanoic acid (kcat above 0.012 s-1, pH and temperature not specified in the publication) [Bowser 2013]; 0.045 mM for 2-amino-5-(cyclopropylamino)-5-oxopentanoic acid (pH and temperature not specified in the publication) [Bowser 2013]; 0.061 mM for 2-amino-5-(cyclohexylamino)-5-oxopentanoic acid (pH and temperature not specified in the publication) [Bowser 2013]; 0.068 mM for 2-amino-5-oxo-5-(propan-2-ylamino)pentanoic acid (pH and temperature not specified in the publication) [Bowser 2013]; 0.07 mM for 2-amino-5-(butan-2-ylamino)-5-oxopentanoic acid (pH and temperature not specified in the publication) [Bowser 2013]; 0.084 mM for 5-L-glutamyl-cyclopentylamine (pH and temperature not specified in the publication) [Bowser 2013]; 0.091 mM for S-(n-butylcarbamyl)-L-cysteine (pH and temperature not specified in the publication) [Bowser 2013]; 0.093 mM for S-(n-propylcarbamyl)-L-cysteine (pH and temperature not specified in the publication) [Bowser 2013]; 0.1 mM for 5-L-glutamyl-anilide (pH and temperature not specified in the publication) [Bowser 2013]; 0.11 mM for 2-amino-5-[(2S)-butan-2-ylamino]-5-oxopentanoic acid (pH and temperature not specified in the publication) [Bowser 2013]; 0.12 mM for 5-L-glutamyl-neohexylamine (pH and temperature not specified in the publication) [Bowser 2013]; 0.14 mM for 5-L-glutamyl-(+)-3-aminobutyric acid (pH and temperature not specified in the publication) [Bowser 2013]; 0.19 mM for S-(cyclohexylamine)-L-cysteine (pH and temperature not specified in the publication) [Bowser 2013]; 0.19 mM for 2-amino-5-[(2-methylbutyl)amino]-5-oxopentanoic acid (pH and temperature not specified in the publication) [Bowser 2013]; 0.21 mM for 2-amino-5-[[(2S)-2-methylbutyl]amino]-5-oxopentanoic acid (pH and temperature not specified in the publication) [Bowser 2013]; 0.25 mM for 5-L-glutamyl-n-butylamine (pH and temperature not specified in the publication) [Bowser 2013]; 0.26 mM for Nepsilon-(5-L-glutamyl)-L-lysine (pH and temperature not specified in the publication) [Bowser 2013]; 0.27 mM for Nepsilon-(5-L-glutamyl)-D-lysine (pH and temperature not specified in the publication) [Bowser 2013]; 0.32 mM for 5-L-glutamyl-n-propylamine (pH and temperature not specified in the publication) [Bowser 2013]; 0.33 mM for 5-L-glutamyl-(+)-3-aminoisobutyric acid (pH and temperature not specified in the publication) [Bowser 2013]; 0.36 mM for 5-L-glutamyl-ethylamine (pH and temperature not specified in the publication) [Bowser 2013]
KM in Oryctolagus cuniculus: 0.44 mM for 5-L-glutamyl-beta-phenethylamine (pH and temperature not specified in the publication) [Bowser 2013]; 0.56 mM for 5-L-glutamyl-benzylamine (pH and temperature not specified in the publication) [Bowser 2013]; 0.61 mM for 5-L-glutamyl-neopentylamine (pH and temperature not specified in the publication) [Bowser 2013]; 0.91 mM for 5-L-glutamyl-beta-alanine (pH and temperature not specified in the publication) [Bowser 2013]; 1.9 mM for 5-L-Glutamyl-glycine (pH and temperature not specified in the publication) [Bowser 2013]; 20 mM for O-(n-butylcarbamyl)-L-serine (pH and temperature not specified in the publication) [Bowser 2013]
kcat in Oryctolagus cuniculus: 0.001 s-1 for L-2-amino-3-(3-n-butylureido)-propionic acid (kcat below 0.001 s-1, pH and temperature not specified in the publication) [Bowser 2013]; 0.02 s-1 for 5-L-glutamyl-methylamine (pH and temperature not specified in the publication) [Bowser 2013]; 0.035 s-1 for 5-L-glutamyl-neopentylamine (pH and temperature not specified in the publication) [Bowser 2013]; 0.036 s-1 for 5-L-glutamyl-anilide (pH and temperature not specified in the publication) [Bowser 2013]; 0.038 s-1 for 5-L-glutamyl-ethylamine (pH and temperature not specified in the publication) [Bowser 2013]; 0.054 s-1 for 5-L-glutamyl-(+)-3-aminobutyric acid (pH and temperature not specified in the publication) [Bowser 2013]; 0.071 s-1 for 5-L-glutamyl-(+)-3-aminoisobutyric acid (pH and temperature not specified in the publication) [Bowser 2013]; 0.076 s-1 for 5-L-glutamyl-cyclopentylamine (pH and temperature not specified in the publication) [Bowser 2013]; 0.14 s-1 for 5-L-Glutamyl-glycine (pH and temperature not specified in the publication) [Bowser 2013]; 0.17 s-1 for 5-L-glutamyl-beta-phenethylamine (pH and temperature not specified in the publication) [Bowser 2013]; 0.18 s-1 for 5-L-glutamyl-beta-alanine (pH and temperature not specified in the publication) [Bowser 2013]; 0.18 s-1 for 5-L-glutamyl-neohexylamine (pH and temperature not specified in the publication) [Bowser 2013]; 0.2 s-1 for Nepsilon-(5-L-glutamyl)-L-lysine (pH and temperature not specified in the publication) [Bowser 2013]; 0.21 s-1 for 5-L-glutamyl-n-butylamine (pH and temperature not specified in the publication) [Bowser 2013]; 0.23 s-1 for 5-L-glutamyl-n-propylamine (pH and temperature not specified in the publication) [Bowser 2013]; 0.24 s-1 for S-(n-propylcarbamyl)-L-cysteine (pH and temperature not specified in the publication) [Bowser 2013]; 0.25 s-1 for Nepsilon-(5-L-glutamyl)-D-lysine (pH and temperature not specified in the publication) [Bowser 2013]; 0.26 s-1 for S-(cyclohexylamine)-L-cysteine (pH and temperature not specified in the publication) [Bowser 2013]; 0.27 s-1 for S-(n-butylcarbamyl)-L-cysteine (pH and temperature not specified in the publication) [Bowser 2013]; 0.4 s-1 for 5-L-glutamyl-benzylamine (pH and temperature not specified in the publication) [Bowser 2013]; 12 s-1 for O-(n-butylcarbamyl)-L-serine (pH and temperature not specified in the publication) [Bowser 2013]
kcat/KM in Oryctolagus cuniculus: 0.057 mM-1 s-1 for 5-L-glutamyl-neopentylamine (pH and temperature not specified in the publication) [Bowser 2013]; 0.058 mM-1 s-1 for 2-amino-5-(butan-2-ylamino)-5-oxopentanoic acid (pH and temperature not specified in the publication) [Bowser 2013]; 0.066 mM-1 s-1 for 2-amino-5-[(2S)-butan-2-ylamino]-5-oxopentanoic acid (pH and temperature not specified in the publication) [Bowser 2013]; 0.071 mM-1 s-1 for 5-L-Glutamyl-glycine (pH and temperature not specified in the publication) [Bowser 2013]; 0.097 mM-1 s-1 for 2-amino-5-oxo-5-(propan-2-ylamino)pentanoic acid (pH and temperature not specified in the publication) [Bowser 2013]; 0.11 mM-1 s-1 for 5-L-glutamyl-ethylamine (pH and temperature not specified in the publication) [Bowser 2013]; 0.19 mM-1 s-1 for 5-L-glutamyl-beta-alanine (pH and temperature not specified in the publication) [Bowser 2013]; 0.19 mM-1 s-1 for 5-L-glutamyl-anilide (pH and temperature not specified in the publication) [Bowser 2013]; 0.19 mM-1 s-1 for 2-amino-5-(cyclohexylamino)-5-oxopentanoic acid (pH and temperature not specified in the publication) [Bowser 2013]; 0.21 mM-1 s-1 for 5-L-glutamyl-(+)-3-aminoisobutyric acid (pH and temperature not specified in the publication) [Bowser 2013]; 0.21 mM-1 s-1 for 2-amino-5-(cyclopropylamino)-5-oxopentanoic acid (pH and temperature not specified in the publication) [Bowser 2013]; 0.22 mM-1 s-1 for 2-amino-5-(cyclopropylamino)-5-oxopentanoic acid (pH and temperature not specified in the publication) [Bowser 2013]; 0.32 mM-1 s-1 for 2-amino-5-(cyclohexylamino)-5-oxopentanoic acid (pH and temperature not specified in the publication) [Bowser 2013]; 0.38 mM-1 s-1 for 5-L-glutamyl-beta-phenethylamine (pH and temperature not specified in the publication) [Bowser 2013]; 0.38 mM-1 s-1 for 2-amino-5-[[(2S)-2-methylbutyl]amino]-5-oxopentanoic acid (pH and temperature not specified in the publication) [Bowser 2013]; 0.38 mM-1 s-1 for 2-amino-5-[(2-methylbutyl)amino]-5-oxopentanoic acid (pH and temperature not specified in the publication) [Bowser 2013]; 0.51 mM-1 s-1 for 2-amino-5-[(2-methylbutyl)amino]-5-oxopentanoic acid (pH and temperature not specified in the publication) [Bowser 2013]; 0.55 mM-1 s-1 for 2-amino-5-[[(2S)-2-methylbutyl]amino]-5-oxopentanoic acid (pH and temperature not specified in the publication) [Bowser 2013]; 0.6 mM-1 s-1 for O-(n-butylcarbamyl)-L-serine (pH and temperature not specified in the publication) [Bowser 2013]; 0.69 mM-1 s-1 for 2-amino-5-oxo-5-(propan-2-ylamino)pentanoic acid (pH and temperature not specified in the publication) [Bowser 2013]
kcat/KM in Oryctolagus cuniculus: 0.71 mM-1 s-1 for 5-L-glutamyl-benzylamine (pH and temperature not specified in the publication) [Bowser 2013]; 0.72 mM-1 s-1 for 5-L-glutamyl-n-propylamine (pH and temperature not specified in the publication) [Bowser 2013]; 0.78 mM-1 s-1 for Nepsilon-(5-L-glutamyl)-L-lysine (pH and temperature not specified in the publication) [Bowser 2013]; 0.83 mM-1 s-1 for 5-L-glutamyl-n-butylamine (pH and temperature not specified in the publication) [Bowser 2013]; 0.9 mM-1 s-1 for 5-L-glutamyl-cyclopentylamine (pH and temperature not specified in the publication) [Bowser 2013]; 0.92 mM-1 s-1 for Nepsilon-(5-L-glutamyl)-D-lysine (pH and temperature not specified in the publication) [Bowser 2013]; 1.24 mM-1 s-1 for 2-amino-5-(butan-2-ylamino)-5-oxopentanoic acid (pH and temperature not specified in the publication) [Bowser 2013]; 1.45 mM-1 s-1 for 5-L-glutamyl-neohexylamine (pH and temperature not specified in the publication) [Bowser 2013]; 1.5 mM-1 s-1 for S-(cyclohexylamine)-L-cysteine (pH and temperature not specified in the publication) [Bowser 2013]; 1.62 mM-1 s-1 for 2-amino-5-[(2S)-butan-2-ylamino]-5-oxopentanoic acid (pH and temperature not specified in the publication) [Bowser 2013]; 2.6 mM-1 s-1 for S-(n-propylcarbamyl)-L-cysteine (pH and temperature not specified in the publication) [Bowser 2013]; 2.8 mM-1 s-1 for S-(n-butylcarbamyl)-L-cysteine (pH and temperature not specified in the publication) [Bowser 2013]
Source tissue in Oryctolagus cuniculus: kidney [Bowser 2013]
Names used in Oryctolagus cuniculus: gamma-glutamylamine cyclotransferase [Bowser 2013]; GGACT [Bowser 2013]

References:
[Orlowski 1969] Orlowski, M.; Richman, P.G.; Meister, A. Isolation and properties of gamma-L-glutamylcyclotransferase from human brain (1969), Biochemistry, 8, 1048-1055.
[Board 1978] Board, P.G.; Moore, K.A.; Smith, J.E. Purification and properties of gamma-glutamylcyclotransferase from human erythrocytes (1978), Biochem. J., 173, 427-431.
[York 1984] York, M.J.; Kuchel, P.W.; Chapman, B.E. A proton nuclear magnetic resonance study of gamma-glutamyl-amino acid cyclotransferase in human erythrocytes (1984), J. Biol. Chem., 259, 15085-15088.
[Orlowski 1971] Orlowski, M.; Meister, A. Enzymology of pyrrolidone carboxylic acid (1971), The Enzymes, 3rd Ed. (Boyer, P. D. , ed. ), 4, 123-151.
[Szweczuk 1975] Szweczuk, A.; Connell, G.E. Specificity of gamma-glutamyl cyclotransferase (1975), Can. J. Biochem., 53, 706-712.
[York 1989] York, M.J.; Crossley, M.J.; Hyslop, S.J.; Fisher, M.L.; Kuchel, P.W. gamma-Glutamylcyclotransferase: inhibition by D-beta-aminoglutaryl-L-alanine and analysis of the solvent kinetic isotope effect (1989), Eur. J. Biochem., 184, 97-101.
[Korotkina 2002] Korotkina, R.N.; Matskevich, G.N.; Devlikanova, A.S.; Vishnevskii, A.A.; Kunitsyn, A.G.; Karelin, A.A. Activity of glutathione-metabolizing and antioxidant enzymes in malignant and benign tumors of human lungs (2002), Bull. Exp. Biol. Med., 133, 606-608.
[Schilling 2004] Schilling, S.; Hoffmann, T.; Manhart, S.; Hoffmann, M.; Demuth, H.U. Glutaminyl cyclases unfold glutamyl cyclase activity under mild acid conditions (2004), FEBS Lett., 563, 191-196.
[Ren 2006] Ren, J.; Mao, Y.; Wang, G.; Wang, X.; Fan, C.; Wang, Z.; Li, J. Enteral refeeding syndrome after long-term total parenteral nutrition (2006), Chin. Med. J., 119, 1856-1860.
[Oakley 2008] Oakley, A.J.; Yamada, T.; Liu, D.; Coggan, M.; Clark, A.G.; Board, P.G. The identification and structural characterization of C7orf24 as gamma-glutamyl cyclotransferase. An essential enzyme in the gamma-glutamyl cycle (2008), J. Biol. Chem., 283, 22031-22042.
[Oakley 2010] Oakley, A.J.; Coggan, M.; Board, P.G. Identification and characterization of {gamma}-glutamylamine cyclotransferase: An enzyme responsible for {gamma}-glutamyl-{epsilon}-lysine catabolism (2010), J. Biol. Chem., 285, 9642-9648.
[Azumi 2009] Azumi, K.; Ikeda, Y.; Takeuchi, T.; Nomura, T.; Sabau, S.; Hamada, J.; Okada, F.; Hosokawa, M.; Yokosawa, H. Localization and characterization of gamma-glutamyl cyclotransferase in cancer cells (2009), Mol. Med. Rep., 2, 385-391.
[Bowser 2013] Bowser, T.E.; Trawick, M.L. Probing the specificity of gamma-glutamylamine cyclotransferase: an enzyme involved in the metabolism of transglutaminase-catalyzed protein crosslinks (2013), Amino Acids, 44, 143-150.
[Gromov 2010] Gromov, P.; Gromova, I.; Friis, E.; Timmermans-Wielenga, V.; Rank, F.; Simon, R.; Sauter, G.; Moreira, J.M. Proteomic profiling of mammary carcinomas identifies C7orf24, a gamma-glutamyl cyclotransferase, as a potential cancer biomarker (2010), J. Proteome Res., 9, 3941-3953.
[Shen 2016] Shen, S.H.; Yu, N.; Liu, X.Y.; Tan, G.W.; Wang, Z.X. Gamma-glutamylcyclotransferase promotes the growth of human glioma cells by activating Notch-Akt signaling (2016), Biochem. Biophys. Res. Commun., 471, 616-620.
[Kageyama 2015] Kageyama, S.; Hanada, E.; Ii, H.; Tomita, K.; Yoshiki, T.; Kawauchi, A. gamma-Glutamylcyclotransferase: A novel target molecule for cancer diagnosis and treatment (2015), BioMed Res. Int., 2015, 345219.
[Yoshiya 2013] Yoshiya, T.; Tsuda, S.; Mochizuki, M.; Hidaka, K.; Tsuda, Y.; Kiso, Y.; Kageyama, S.; Ii, H.; Yoshiki, T.; Nishiuchi, Y. A fluorogenic probe for gamma-glutamyl cyclotransferase: application of an enzyme-triggered O-to-N acyl migration-type reaction (2013), ChemBioChem, 14, 2110-2113.
[Dong 2016] Dong, J.; Zhou, Y.; Liao, Z.; Huang, Q.; Feng, S.; Li, Y. Role of gamma-glutamyl cyclotransferase as a therapeutic target for colorectal cancer based on the lentivirus-mediated system (2016), Anticancer Drugs, 27, 1011-1020 .
[Yoshiya 2017] Yoshiya, T.; Ii, H.; Tsuda, S.; Mochizuki, M.; Kageyama, S.; Yoshiki, T. Design of fluorogenic probes and fluorescent-tagged inhibitors for gamma-glutamyl cyclotransferase (2017), J. Pept. Sci., 23, 618-623 .